A pathway in Gadus morhua.

Steps of the pathway (the order is not curated; it follows the arrows of the diagram):
1. Glutarate => Glutaryl-CoA (catalysed by DLD)
2. Glutaryl-CoA => Crotonyl-CoA (catalysed by GCDH (gcdhb))
3. Crotonyl-CoA => 3-Hydroxybutanoyl-CoA (catalysed by ECHS1)
4. Butanoyl-CoA => Crotonyl-CoA (catalysed by ACADS)

Gene products (4): acads, gcdhb, dld, echs1

Small molecules: Crotonyl-CoA, Glutaryl-CoA, Butanoyl-CoA, Glutarate, 3-Hydroxybutanoyl-CoA

This is the pathway: Fatty acid beta-oxidation
Gadus morhua pathway, WikiPathways WP5638

partial fatty acid beta-oxidation pathway for fatty acids in Gadus morhua.
Proteins on this pathway were identified in Gadus morhua using data from FairdomHub repository: 10.15490/fairdomhub.1.study.753.2.

Literature for components:
- ACADS: PMID 32891021
- GCDH (gcdhb): PMID 32891021, 28183064
- DLD: PMID 32891021
- ECHS1: PMID 32891021
References:
- Dale K et al. (2020) Proteomics and lipidomics analyses reveal modulation of lipid metabolism by perfluoroalkyl substances in liver of Atlantic cod (Gadus morhua). Aquat Toxicol. PMID 32891021
- . PMID 28183064
- . DOI 10.15490/fairdomhub.1.study.753.2